MNXR117703: RXN-12699.c

Reaction: 4-methylumbelliferyl beta-D-glucoside + malonyl-CoA = 4-methylumbelliferone 6'-O-malonylglucoside + CoA
Mass and charge balanced.
Compounds:
- 4-methylumbelliferyl beta-D-glucoside (MNXM10225; chebi:91117), C16H18O8, charge 0, SMILES CC1=CC(=O)OC2=C1C=CC(O[C@@H]1O[C@H](CO)[C@@H](O)[C@H](O)[C@H]1O)=C2
- malonyl-CoA (MNXM1106093; chebi:57384), C24H33N7O19P3S, charge -5, SMILES CC(C)(COP(=O)([O-])OP(=O)([O-])OC[C@H]1O[C@@H](N2C=NC3=C2N=CN=C3N)[C@H](O)[C@@H]1OP(=O)([O-])[O-])[C@@H](O)C(=O)NCCC(=O)NCCSC(=O)CC(=O)[O-]
- 4-methylumbelliferone 6'-O-malonylglucoside (MNXM14775; metacycM:CPD-13688), C19H19O11, charge -1, SMILES CC1=CC(=O)OC2=C1C=CC(O[C@@H]1O[C@H](COC(=O)CC(=O)[O-])[C@@H](O)[C@H](O)[C@H]1O)=C2
- CoA (MNXM727276; chebi:57287), C21H32N7O16P3S, charge -4, SMILES CC(C)(COP(=O)([O-])OP(=O)([O-])OC[C@H]1O[C@@H](N2C=NC3=C2N=CN=C3N)[C@H](O)[C@@H]1OP(=O)([O-])[O-])[C@@H](O)C(=O)NCCC(=O)NCCS
EC numbers: 2.3.1; 2.3.1.-

The same reaction in each source database:
- MetaCyc RXN-12699: 4-methylumbelliferyl glucoside + malonyl-CoA => 4-methylumbelliferone 6'-O-malonylglucoside + coenzyme A
- ModelSEED rxn23116 (RXN-12699.c): Malonyl-CoA + 4-methylumbelliferyl glucoside = CoA + 4-methylumbelliferone 6'-O-malonylglucoside
